fosaprepitant
Mus musculus, Comparative Toxicogenomics Database, MeSH C579707

Interactions in context:
- fosaprepitant inhibits the reaction [Cyclophosphamide results in increased activity of MPO protein] (PMID 39378958)
- [fosaprepitant co-treated with Cyclophosphamide] results in decreased expression of MYD88 protein (PMID 39378958)
- fosaprepitant inhibits the reaction [Cyclophosphamide results in increased expression of TLR4 protein] (PMID 39378958)

Effects on cell and tissue processes:
- fosaprepitant inhibits the reaction [Cyclophosphamide affects regulation of vascular permeability], in Urinary Bladder (PMID 39378958)
- fosaprepitant inhibits the reaction [[Cyclophosphamide affects regulation of vascular permeability] which results in increased transport of Evans Blue], in Urinary Bladder (PMID 39378958)
- fosaprepitant inhibits the reaction [Cyclophosphamide promotes the reaction [Carbachol results in increased vasoconstriction]], in Urinary Bladder (PMID 39378958)
